Organism: Clostridium phytofermentans ISDg
Source: RegPrecise 3
Regulator type: RNA regulatory element
Size: 3 genes in 2 operons
Method: comparative genomics reconstruction; positions are relative to the first gene's start codon

Regulated operons:
Operon ilvD-ilvB
  Element: ACTTATAGCCATATG... at -348 (score 50.4)
  ilvD (Cphy_3348): Dihydroxy-acid dehydratase (EC 4.2.1.9)
  ilvB (Cphy_3347): Acetolactate synthase large subunit (EC 2.2.1.6)
Operon valS
  Element: TAAATGTAGTGATGG... at -455 (score 90.1)
  valS: Valyl-tRNA synthetase (EC 6.1.1.9)

Regulon: T-box(Val) regulon
Biological process: Amino acid metabolism
Effector: Val-tRNA
Regulator family: RF00230
Regulog: T-box(Val) - Clostridiaceae
